EC 2.1.1.390: gentamicin X2 methyltransferase

Other names: gentamicin C-methyltransferase
Class: Transferases (EC 2.-.-.-) > Transferring one-carbon groups (EC 2.1.-.-) > Methyltransferases (EC 2.1.1.-)
Reaction catalysed:
- gentamicin X2 + AH2 + 2 S-adenosyl-L-methionine = geneticin + 5'-deoxyadenosine + L-methionine + A + S-adenosyl-L-homocysteine + 2 H(+)
Rhea reactions: gentamicin X2 + AH2 + 2 S-adenosyl-L-methionine = geneticin + 5'-deoxyadenosine + L-methionine + A + S-adenosyl-L-homocysteine + 2 H(+) (RHEA:77227)
Comments:
- The enzyme, isolated from the bacterium Micromonospora echinospora, has a single [4Fe-4S] cluster per monomer.
- It is a radical S-adenosyl-L-methionine (SAM) enzyme with a methylcob(III)alamin cofactor.
- The enzyme uses two molecues of SAM for the reaction.
- One molecule forms a 5'-deoxyadenosyl radical, while the other is used to methylate the cobalamin cofactor.
- It catalyzes methylation of the 6'-carbon of gentamicin X2 (GenX2) to produce genetricin (G418) during the biosynthesis of gentamicins.
- The 6'-pro-R-hydrogen atom of GenX2 is stereoselectively abstracted by the 5'-deoxyadenosyl radical and methylation occurs with retention of configuration at C(6)'.
- The regeneration of cob(I)alamin from cob(III)alamin is carried out with an as yet unidentified electron donor.
